Pathway: 5-phospho-alpha-D-ribose 1-diphosphate biosynthesis
Organism: Methanobrevibacter smithii (strain ATCC 35061 / DSM 861 / OCM 144 / PS)

Class: Metabolic intermediate biosynthesis

Sub-pathway: 5-phospho-alpha-D-ribose 1-diphosphate from D-ribose 5-phosphate (route I)
Step 1 of 1: Ribose-phosphate pyrophosphokinase, gene prs (Msm_1577), UniProt A5UNK4, EC 2.7.6.1
  D-ribose 5-phosphate + ATP = 5-phospho-alpha-D-ribose 1-diphosphate + AMP + H(+) [RHEA:15609]
  Cofactors: Mg(2+)
  Location: Cytoplasm
  Evidence for the pathway: by sequence model
